Monocrotophos
Rhopalosiphum padi, Comparative Toxicogenomics Database, MeSH D008999

Interactions in context:
- ACE1 gene mutant form results in decreased susceptibility to Monocrotophos (PMID 17546082)
